zdhhc5a, zinc finger, DHHC-type containing 5a (Danio rerio)
===========================================================

Lipid-related gene in the LIPID MAPS Proteome Database (LMP012172). Gene ID 571795. UniProt Q2THW0.

Synonyms: si:dkey-28b4.5
Catalytic Activity: Palmitoyl-CoA + [protein]-L-cysteine = [protein]-S-palmitoyl-L-cysteine + CoA.
Similarity: Belongs to the DHHC palmitoyltransferase family.
Similarity: Contains 1 DHHC-type zinc finger.
Similarity: Contains DHHC-type zinc finger.
GO function: protein-cysteine S-palmitoyltransferase activity (IEA); zinc ion binding (IEA)
GO component: integral component of membrane (IEA)
Domains: Zinc finger, DHHC-type, palmitoyltransferase